A drug

Properties
* Formula: C47H45FN6O17
* Exact mass: 984.2825
* Mol weight: 984.89

Efficacy
* Antineoplastic, Topoisomerase I inhibitor

Targets
* TOP1

Class
* Antineoplastic
* DG01529  Topoisomerase inhibitor
* DG01526  Topoisomerase I inhibitor

Name of this drug: Tocentecan (USAN/INN)
KEGG drug D13150

Classification
* Drug groups > Antineoplastic > DG01529  Topoisomerase inhibitor > DG01526  Topoisomerase I inhibitor
* Target-based classification of drugs > Enzymes > Isomerases (EC5) > DNA topoisomerase > TOP1

Comment
* Treatment of solid tumors

Cross-references
* CAS: 2763252-25-9
* PubChem: 518038672
